Erythrosine
Drosophila melanogaster, Comparative Toxicogenomics Database, MeSH D004923

Effects on cell and tissue processes:
- Erythrosine results in decreased determination of adult lifespan (PMID 31137639)
